Ligand: trichloroethanol
Type: synthetic organic

Targets:
5-HT3A [Htr3a] (allosteric modulator, positive; mouse; increased channel activation rate, decreased desensitization rate, decreased deactivation rate.; PMID 16257471, 7541281, 9518697, 16520747, 18094321)
5-HT3AB [Htr3a|Htr3b] (allosteric modulator, positive; mouse; increased rate of channel activation; PMID 16257471)